MNXR119128: reaction in the MetaNetX namespace

Reaction: CMP + 3-(N-acetyl-N-hydroxy)aminopropylphosphonate + H(+) = CMP-5'-(N-acetyl-N-hydroxy-3-aminopropyl)phosphonate + H2O
Mass and charge balanced.
Compounds:
- CMP (MNXM1103302; chebi:60377), C9H12N3O8P, charge -2, SMILES NC1=NC(=O)N([C@@H]2O[C@H](COP(=O)([O-])[O-])[C@@H](O)[C@H]2O)C=C1
- 3-(N-acetyl-N-hydroxy)aminopropylphosphonate (MNXM17830; chebi:229209), C5H11NO5P, charge -1, SMILES CC(=O)N(O)CCCP(=O)([O-])O
- H(+) (MNXM1; mnx:PROTON), H, charge 1, SMILES [H+]
- CMP-5'-(N-acetyl-N-hydroxy-3-aminopropyl)phosphonate (MNXM148160; chebi:229208), C14H22N4O12P2, charge -2, SMILES CC(=O)N(O)CCCP(=O)([O-])OP(=O)([O-])OC[C@H]1O[C@@H](N2C=CC(N)=NC2=O)[C@H](O)[C@@H]1O
- H2O (WATER; mnx:WATER), H2O, charge 0, SMILES [H]O[H]
EC numbers: 3.6.1

The same reaction in each source database:
- MetaCyc RXN-15081: CMP-5'-3-(N-acetyl-N-hydroxy)aminopropylphosphonate + H2O => FR-900098 + CMP + H+
- Rhea 78499: CMP-5'-(N-acetyl-N-hydroxy-3-aminopropyl)phosphonate + H2O = 3-(N-acetyl-N-hydroxy)aminopropylphosphonate + CMP + H(+)
- ModelSEED rxn42681: H2O + CMP-5'-3-(N-acetyl-N-hydroxy)aminopropylphosphonate = CMP + H+ + FR 900098
